EC 2.7.11.1: non-specific serine/threonine protein kinase (BRENDA) (part 18 of 28)

Protein in Saccharomyces cerevisiae: SCH9 (P11792) [di Blasi 1993, Toda 1988]; SCH9 (P11792), YCK1 (P23291), YCK2 (P23292), IRE1 (P32361), KSP1 (P38691), STE20 (Q03497) [Johnston 1994]; YPK1 (P12688), YPK2 (P18961) [Chen 1993]; YPK1 (P12688) [Maurer 1988]; YPK2 (P18961) [Kubo 1989]; DBF2 (P22204), DBF20 (P32328) [Toyn 1991]; DBF2 (P22204) [Johnston 1990]; MEK1 (P24719) [Leem 1992, Purnelle 1996, Rockmill 1991]; IPL1 (P38991) [Francisco 1994]; SNF1 (P06782) [Mitchelhill 1994, Celenza 1986]; KIN1 (P13185), KIN2 (P13186) [Levin 1987]; CHK1 (P38147) [Sanchez 1999]; RCK1 (P38622) [James 1995]; RCK1 (P38622), RCK2 (P38623) [Dahlkvist 1994]; RCK2 (P38623) [Melcher 1996]; SAK1 (P38990) [Hovland 1997]; DUN1 (P39009) [Saiz 1996, Boskovic 1996, Zhou 1993]; ATG1 (P53104) [Matsuura 1997, Coglievina 1997]; KIN4 (Q01919) [Boyer 1996, Kambouris 1993]; GIN4 (Q12263) [Longtine 1998]; YCK1 (P23291), YCK2 (P23292) [Iraqui 1998, Robinson 1992, Wang 1992]; YCK2 (P23292), CBK1 (P53894) [Nasr 1996]; HRR25 (P29295), SKS1 (Q12505) [Bussey 1997]; HRR25 (P29295) [DeMaggio 1992, Hoekstra 1991]; YCK3 (P39962) [Wang 1996]; CKA1 (P15790) (alpha-chain) [Amatruda 1992, Chen-Wu 1988]; CKA1 (P15790), CKA2 (P19454) (CKA1 (P15790): alpha-chain; CKA2 (P19454): alpha-chain) [Padmanabha 1987]; CKA2 (P19454) (alphaย‘-chain) [Padmanabha 1990, Valens 1997]; CLA4 (P48562) [Maurer 1995, Cvrckova 1995]; SPS1 (P08458) [Percival-Smith 1986]; KIN3 (P22209), CDC15 (P27636) [Clark 1994, Schweitzer 1992]; CDC15 (P27636) [Schweitzer 1991]; STE20 (Q03497) [Leberer 1992, Ramer 1993]; SKM1 (Q12469) [Martin 1997, Vandenbol 1995]; RIM15 (P43565) [Murakami 1995b, Vidan 1997]; CBK1 (P53894) [Du 2002]; NPR1 (P22211) [Vandenbol 1990]; SAT4 (P25333) [Biteau 1992, Skala 1991]; PTK1 (P36002) [Kakinuma 1995]; PTK1 (P36002), PTK2 (P47116) [Kaouass 1997]; KSP1 (P38691) [Fleischmann 1996]; PTK2 (P47116) [Huang 1996, Nozaki 1996]; SKS1 (Q12505) [Yang 1996]; BUB1 (P41695) [Arroyo 1997, Roberts 1994]; CDC7 (P06243) [Bahman 1988, Buck 1991, Ham 1989, Patterson 1986]; BUD32 (P53323) [Facchin 2002, Ni 2001, Clemente 1997]; IRE1 (P32361) [Shamu 1996, Mori 1993, Nikawa 1992]; KIN3 (P22209) [Barton 1992, Jones 1990]; baker's yeast [Nakashima 1975]; studied in [Coito 2004, Bazzi 2010, Bedard 2016, Hsieh 2016a, Stalder 2016a, Glowczewski Bedard 2016, Hsieh 2016b, Hassaninasab 2019]; gene ENV7 [Manandhar 2013]; and diverse modified strains, overview [Stalder 2016b]
Natural substrates and products in Saccharomyces cerevisiae: the enzyme positively regulates the progression of yeast cells through the G1 phase of the cell cycle [di Blasi 1993]; the enzyme is part of a growth control pathway which is at least partially redundant with the cAMP pathway [Toda 1988]; enzyme is required for cell growth [Chen 1993]; the DBF20 mRNA is expressed at a low level and not under cell-cycle control [Toyn 1991]; DBF2 mRNA is expressed under cell-cycle control at or near START [Toyn 1991]; DBF2 is likely to encode a protein kinase that may function in initiation of DNA synthesis and also in late nuclear division [Johnston 1990]; protein kinase is required for meiotic recombination [Leem 1992]; required for chromosome synapsis and recombination [Rockmill 1991]; type 1 protein phosphatase acts in opposition to IpL1 protein kinase in regulating yeast chromosome segregation, required during the later part of each cell cycle [Francisco 1994]; enzyme plays a critical role in regulation by carbon catabolite repression [Celenza 1986]; Chk1 is required for function of the DNA damage checkpoint in Saccharomyces cerevisiae [Sanchez 1999]; Pak1 may function by modifying and partially stabilizing thermolabile DNA polymerases, perhaps during DNA repair [Hovland 1997]; enzyme controls the DNA damage response [Zhou 1993]; the enzyme is required for the autophagic process in Saccharomyces cerevisiae [Matsuura 1997]; deletion of GIN4 is not lethal but leads to a striking reorganization of the septins accompanied by morphogenetic abnormalities and a defect in cell separation [Longtine 1998]; ATP + a protein -> ADP + a phosphoprotein (enzyme plays a pivotal role in eukaryotic cell regulation) [Wang 1992]; ATP + a protein -> ADP + a phosphoprotein (the enzyme is a regulator of DNA strand-break repair) [DeMaggio 1992]; ATP + protein -> ADP + phosphoprotein (enzyme is essential for the late nuclear division in the yeast) [Schweitzer 1991]; ATP + protein -> ADP + phosphoprotein (the enzyme is involved in budding and cytokinesis and interacts with Cdc42, a GTPase required for polarized cell growth) [Cvrckova 1995]; ATP + protein -> ADP + phosphoprotein (the enzyme is required to link the yeast pheromone response G-protein beta gamma subunits to downstream signalling components) [Leberer 1992]; ATP + protein -> ADP + phosphoprotein (the enzyme is necessary for mating) [Ramer 1993]; ATP + protein -> ADP + phosphoprotein [Martin 1997]; ATP + a protein -> ADP + a phosphoprotein (the enzyme is required to promote the activity of at least six distinct transport systems for nitrogenous nutrients under conditions of nitrogen catabolite derepression) [Vandenbol 1990]
Natural substrates and products in Saccharomyces cerevisiae: ATP + a protein -> ADP + a phosphoprotein [Kaouass 1997]; ATP + a protein -> ADP + a phosphoprotein (STK1 mostly affects a lower-affinity, low-capacity polyamine transport activity) [Kaouass 1997]; ATP + a protein -> ADP + a phosphoprotein (enzyme is not essential for vegetative growth) [Fleischmann 1996]; ATP + a protein -> ADP + a phosphoprotein (the enzyme enhances spermine uptake in Saccharomyces cerevisiae) [Nozaki 1996]; ATP + a protein -> ADP + a phosphoprotein (the SKS1 protein kinase is a multicopy suppressor of the snf3 mutation of Saccharomyces cerevisiae) [Yang 1996]; ATP + a protein -> ADP + a phosphoprotein (the enzyme is involved in spindle assembly during the cell cycle) [Arroyo 1997]; ATP + a protein -> ADP + a phosphoprotein (enzyme is required for the initiation of DNA synthesis during mitosis as well as for synaptonemal complex formation and commitment to recombination during meiosis) [Buck 1991]; ATP + a protein -> ADP + a phosphoprotein (the enzyme is required for the initiation of mitotic DNA synthesis. It is necessary for genetic recombination during meiosis and for the formation of ascospores, involved in an error-prone DNA repair pathway) [Patterson 1986]; ATP + a protein -> ADP + a phosphoprotein (the enzyme is essential for normal cell life) [Facchin 2002]; ATP + a protein -> ADP + a phosphoprotein (Ire1p is required for activation of the unfolded protein response. It senses the accumulation of unfolded proteins in the ER and transmits the signal across the membrane toward the transcription machinery, possibly by phosphorylating downstream components of the UPR pathway) [Shamu 1996]; ATP + a protein -> ADP + a phosphoprotein (the enzyme is required for signaling from the ER to the nucleus) [Mori 1993]; ATP + a protein -> ADP + a phosphoprotein (the enzyme is required for inositol phototrophy in Saccharomyces cerevisiae) [Nikawa 1992]; ATP + histine H2A -> ADP + histidine gammaH2A (phosphorylation on serine 129 in vivo; product: Glc7 dephosphorylates histidine gammaH2A in vitro) [Bazzi 2010]; Glc7 promotes resumption of DNA replication by inactivating Rad53 [Bazzi 2010]; ATP + PAF-C protein -> ADP + phosphorylated PAF-C protein [Bedard 2016]; ATP + Pah1 phosphatidate phosphatase -> ADP + phosphorylated Pah1 phosphatidate phosphatase (more than 90% of its phosphorylation occurs on Thr-170, Ser-250, Ser-313, Ser-705, Ser-814, and Ser-818) [Hsieh 2016a]; ATP + Sec2p protein -> ADP + phosphorylated Sec2p protein (enzymesYck1p and Yck2p target phosphosites within the Sec15p/Ypt32p binding region of Sec2p protein) [Stalder 2016a]
Natural substrates and products in Saccharomyces cerevisiae: ATP + PAF-C -> ADP + phospho-PAF-C (all five subunits of PAF-C are putative CKII targets, PAF-C and CKII are direct interacting partners, overview) [Glowczewski Bedard 2016]; ATP + Pah1 -> ADP + phospho-Pah1 (Pah1 is a bona fide substrate of yeast CKII. Enzyme CKII phosphorylates Pah1 on Thr170, Ser250, Ser313, Ser705, Ser814, and Ser818) [Hsieh 2016b]; ATP + Sec2p -> ADP + phospho-Sec2p [Stalder 2016b]; ATP + Pah1 phosphatidate phosphatase -> ADP + phosphorylated Pah1 phosphatidate phosphatase (the enzyme regulates the activity and phosphorylation of Pah1 phosphatidate phosphatase from Saccharomyces cerevisiae. The phosphorylation of Pah1 stimulates the phosphatidate phosphatase activity and regulates subsequent phosphorylations by casein kinase II, Pho85-Pho80, Cdc28-cyclin B, protein kinase A and protein kinase C) [Hassaninasab 2019]
Substrates and products in Saccharomyces cerevisiae: ATP + a protein -> ADP + a phosphoprotein [Johnston 1994, Bussey 1997, Vandenbol 1990, Biteau 1992, Skala 1991, Kakinuma 1995, Fleischmann 1996, Huang 1996, Nozaki 1996, Yang 1996]; ATP + protein -> ADP + phosphoprotein (autophosphorylation) [Zhou 1993]; ATP + casein -> ADP + phosphorylated casein [DeMaggio 1992, Facchin 2002]; casein + ATP -> phosphorylated casein + ADP [Chen-Wu 1988, Padmanabha 1987]; ATP + a protein -> ADP + a phosphoprotein (autophosphorylation) [Roberts 1994, Facchin 2002]; ATP + Bub3 -> ADP + phosphorylated Bub3 [Roberts 1994]; ATP + protamine -> ADP + O-phosphoprotamine (phosphorylates serine) [Nakashima 1975]; ATP + protamine -> ADP + O-phosphoprotamine (no substrates are rabbit muscle glycogen phosphorylase b, human gamma-globulin) [Nakashima 1975]; ATP + protamine -> ADP + O-phosphoprotamine (no substrates are acidic proteins, e.g. casein, phosvitin) [Nakashima 1975]; ATP + NS5A protein -> ADP + phosphorylated NS5A protein (recombinant NS5A expressed in Sf9 cells, substrate is a hepatitis C virus protein playing a critical role in virus replication and conferring interferon resistance to the virus, the viral protein is phosphorylated by diverse serine/threonine protein kinases, phosphorylation patterns, overview) [Coito 2004]; ATP + beta-casein -> ADP + phosphorylated beta-casein [Manandhar 2013]; ATP + histone H1 -> ADP + phosphorylated histone H1 [Manandhar 2013]; ATP + histone H2B -> ADP + phosphorylated histone H2B [Manandhar 2013]; ATP + histone H3 -> ADP + phosphorylated histone H3 [Manandhar 2013]; ATP + myelin basic protein -> ADP + phosphorylated myelin basic protein [Manandhar 2013]; ATP + FACT -> ADP + phospho-FACT (the FACT complex can be phosphorylated in vitro in reactions containing recombinant CKII) [Glowczewski Bedard 2016]; ATP + PAF-C -> ADP + phospho-PAF-C (all five subunits of PAF-C are putative CKII targets, PAF-C subunits are readily phosphorylated in the presence of recombinant CKII, PAF-C and CKII are direct interacting partners, overview) [Glowczewski Bedard 2016]; multiple consensus motifs are phosphorylated by CKII, including [S/T]XX[E/D], SDXE, SXX[E/D], and [D/E]S[D/E]X[D/E] and many other similar motifs [Glowczewski Bedard 2016]; ATP + Cdc28-cyclin B -> ADP + phospho-Cdc28-cyclin B [Hsieh 2016b]; ATP + Pah1 -> ADP + phospho-Pah1 (phosphorylation of Saccharomyces cerevisiae Pah1 phosphatidate phosphatase. CKII catalyzes the incorporation of 2 mol of phosphate per mol of Pah1. Enzyme CKII phosphorylates Pah1 on Thr170, Ser250, Ser313, Ser705, Ser814, and Ser818, phosphopeptide mapping analysis. Recombinant Escherichia coli-expressed wild-type Pah1) [Hsieh 2016b]
Substrates and products in Saccharomyces cerevisiae: ATP + Pho85-Pho80 -> ADP + phospho-Pho85-Pho80 [Hsieh 2016b]; ATP + protein kinase A -> ADP + phospho-protein kinase A [Hsieh 2016b]; ATP + protein kinase C -> ADP + phospho-protein kinase C [Hsieh 2016b]; identification of Pah1 phosphorylation sites for CKII including mass spectrometry, phosphopeptide mapping, and phosphoamino acid analyses of wild-type and mutant forms of Pah1, CKII phosphorylation site mutations reduce the phosphorylation of Pah1, overview [Hsieh 2016b]; ATP + Sec2p -> ADP + phospho-Sec2p (wild-type Sec2p and recombinant GST-tagged Sec2p 1-508 protein) [Stalder 2016b]; Yck2p protein performs autophosphorylation. The casein kinase Yck2p binds to the autoinhibitory region of Sec2p and phosphorylates Sec2p in vitro and in vivo, phosphorylation of the phosphoregion at amino acids 181-188 [Stalder 2016b]; ATP + Pah1 phosphatidate phosphatase -> ADP + phosphorylated Pah1 phosphatidate phosphatase [Hassaninasab 2019]
Cofactors in Saccharomyces cerevisiae: ATP [Coito 2004, Glowczewski Bedard 2016, Hsieh 2016b, Stalder 2016b]
Metals and ions in Saccharomyces cerevisiae: Co2+ (requirement, 1-10 mM, can replace Mg2+ to some extent, inhibits above 30 mM) [Nakashima 1975]; Mg2+ (requirement) [Nakashima 1975]; Mg2+ (inhibits above 30 mM) [Nakashima 1975]; Mn2+ (can replace Mg2+ to some extent) [Nakashima 1975]; Mn2+ (inhibits above 30 mM) [Nakashima 1975]; Mn2+ (requirement, 1-10 mM) [Nakashima 1975]; Mg2+ [Coito 2004, Hsieh 2016b]; Mg2+ (dependent on) [Manandhar 2013]; Mn2+ (can substitute for Mg2+) [Manandhar 2013]; Mg2+ (required) [Stalder 2016b]
Activators (+) in Saccharomyces cerevisiae: 3',5'-AMP (not) [Nakashima 1975]; FACT (may facilitate CKII recruitment to PAF-C for its subsequent phosphorylation) [Glowczewski Bedard 2016]; D-glucose promotes Sec2p phosphorylation [Stalder 2016b]
Inhibitors (-) in Saccharomyces cerevisiae: Co2+ (above 30 mM, activating below 20 mM) [Nakashima 1975]; Mg2+ (above 30 mM, activating below 20 mM) [Nakashima 1975]; Mn2+ (above 30 mM, activating below 20 mM) [Nakashima 1975]; Sec2p phosphorylation is affected in Pik1p and Sac1p mutants [Stalder 2016b]; phosphatidylinositol-4-phosphate (inhibits Sec2p phosphorylation by Yck2p) [Stalder 2016b]
KM in Saccharomyces cerevisiae: 0.005 mM for ATP [Nakashima 1975]; 0.00023 mM for Pah1 phosphatidate phosphatase (at pH 7.5 and 30°C) [Hsieh 2016a]; 0.0055 mM for ATP (at pH 7.5 and 30°C) [Hsieh 2016a]; saturation kinetics with respect to the concentrations of Pah1 and ATP [Hsieh 2016b]; 0.00021 mM for Pah1 phosphatidate phosphatase (pH 7.5, 30°C) [Hassaninasab 2019]; 0.0024 mM for ATP (pH 7.5, 30°C) [Hassaninasab 2019]
Function in Saccharomyces cerevisiae: physiological function (Glc7 is required for recovery from a double-strand break-induced checkpoint, while it is dispensable for checkpoint inactivation during methylmethane sulfonate exposure, Glc7 is not required for homologous recombination-mediated double-strand break repair) [Bazzi 2010]; evolution (gene ENV7 is a widely conserved orthologue of the serine/threonine kinase 16 (STK16) gene, phylogenetic anaysis) [Manandhar 2013]; malfunction (ENV7 deletion leads to internal accumulation of precursor carboxypeptidase Y, a vacuolar hydrolytic enzyme that transits the rough endoplasmic reticulum, Golgi apparatus, and late endosome prior to arrival at the vacuole, where it is processed to mature form via PEP4-dependent proteolytic cleavage. env7DELTA is defective in maintaining fragmented vacuoles during hyperosmotic response and in buds) [Manandhar 2013]; the enzyme's N-terminal Cys13 to -15 track is essential for Env7 vacuolar membrane anchoring and kinase activity [Manandhar 2013]; physiological function (possible role for STK16-related kinases in regulation of the endomembrane architecture. Env7 negatively regulates fusion at the vacuole membrane) [Manandhar 2013]; malfunction (decreased enzyme function in vivo results in decreased levels of histone H2B lysine 123 monoubiquitylation) [Bedard 2016]; metabolism (the enzyme plays a coordinated role in the regulation of RNA polymerase II transcription through chromatin via phosphorylation of the polymerase-associated factor complex PAF-C) [Bedard 2016]; malfunction (loss of the Yck1p and Yck2p enzyme function leads to accumulation of an intracellular pool of the secreted glucanase Bgl2p, as well as to accumulation of Golgi-related structures in the cytoplasm) [Stalder 2016a]; physiological function (CKII is a constitutively active serine/threonine kinase that is implicated in the phosphorylation of a number of transcription-related proteins including RNAPII itself. Role for casein kinase II in polymerase-associated factor (PAF) complex phosphorylation and regulation of histone H2B monoubiquitylation. CKII is an important regulator of histone H2B-K123ub1, likely through its regulation of PAF-C and FACT, dynamic relationship between FACT, CKII, and PAF-C. PAF-C and CKII are direct interacting partners, while FACT may facilitate CKII recruitment to PAF-C for its subsequent phosphorylation) [Glowczewski Bedard 2016]; metabolism (phosphorylation of yeast Pah1 phosphatidate phosphatase by casein kinase II regulates its function in lipid metabolism. The Nem1-Spo7 protein phosphatase complex dephosphorylates Pah1 to facilitate its interaction with the nuclear/endoplasmic reticulum membrane and to stimulate its PAP activity that is attenuated through the phosphorylations by Pho85-Pho80 and Protein kinase A. Pah1 is subject to the proteasome-mediated degradation in the stationary phase of growth. The degradation, which occurs by the 20S proteasome via a ubiquitin-independent mechanism, is regulated by phosphorylation. For example, the phosphorylations of Pah1 by Pho85-Pho80 and protein kinase A prevent it from degradation by the 20S proteasome, whereas its phosphorylation by protein kinase C stimulates the proteasomal degradation) [Hsieh 2016b]

References:
[di Blasi 1993] di Blasi, F.; Carra, E.; de Vendittis, E.; Masturzo, P.; Burderi, E.; Lambrinoudaki, I.; Mirisola, M.G.; Seidita, G.; Fasano, O. The SCH9 protein kinase mRNA contains a long 5' leader with a small open reading frame (1993), Yeast, 9, 21-32.
[Johnston 1994] Johnston, M.; Andrews, S.; Brinkman, R.; Cooper, J.; Ding, H.; Dover, J.; Du, Z.; Favello, A.; Fulton, L.; Gattung, S.; et al. Complete nucleotide sequence of Saccharomyces cerevisiae chromosome VIII (1994), Science, 265, 2077-2082.
[Toda 1988] Toda, T.; Cameron, S.; Sass, P.; Wigler, M. SCH9, a gene of Saccharomyces cerevisiae that encodes a protein distinct from, but functionally and structurally related to, cAMP-dependent protein kinase catalytic subunits (1988), Genes Dev., 2, 517-527.
[Chen 1993] Chen, P.; Lee, K.S.; Levin, D.E. A pair of putative protein kinase genes (YPK1 and YPK2) is required for cell growth in Saccharomyces cerevisiae (1993), Mol. Gen. Genet., 236, 443-447.
[Maurer 1988] Maurer, R.A. Isolation of a yeast protein kinase gene by screening with a mammalian protein kinase cDNA (1988), DNA, 7, 469-474.
[Kubo 1989] Kubo, K.; Ohno, S.; Matsumoto, S.; Yahara, I.; Suzuki, K. A novel yeast gene coding for a putative protein kinase (1989), Gene, 76, 177-180.
[Toyn 1991] Toyn, J.H.; Araki, H.; Sugino, A.; Johnston, L.H. The cell-cycle-regulated budding yeast gene DBF2, encoding a putative protein kinase, has a homologue that is not under cell-cycle control (1991), Gene, 104, 63-70.
[Johnston 1990] Johnston, L.H.; Eberly, S.L.; Chapman, J.W.; Araki, H.; Sugino, A. The product of the Saccharomyces cerevisiae cell cycle gene DBF2 has homology with protein kinases and is periodically expressed in the cell cycle (1990), Mol. Cell. Biol., 10, 1358-1366.
[Leem 1992] Leem, S.H.; Ogawa, H. The MRE4 gene encodes a novel protein kinase homologue required for meiotic recombination in Saccharomyces cerevisiae (1992), Nucleic Acids Res., 20, 449-457.
[Purnelle 1996] Purnelle, B.; Goffeau, A. Nucleotide sequence analysis of a 40 kb segment on the right arm of yeast chromosome XV reveals 18 open reading frames including a new pyruvate kinase and three homologues to chromosome I genes (1996), Yeast, 12, 1475-1481.
[Rockmill 1991] Rockmill, B.; Roeder, G.S. A meiosis-specific protein kinase homolog required for chromosome synapsis and recombination (1991), Genes Dev., 5, 2392-2404.
[Francisco 1994] Francisco, L.; Wang, W.; Chan, C.S. Type 1 protein phosphatase acts in opposition to IpL1 protein kinase in regulating yeast chromosome segregation (1994), Mol. Cell. Biol., 14, 4731-4740.
[Mitchelhill 1994] Mitchelhill, K.I.; Stapleton, D.; Gao, G.; House, C.; Michell, B.; Katsis, F.; Witters, L.A.; Kemp, B.E. Mammalian AMP-activated protein kinase shares structural and functional homology with the catalytic domain of yeast Snf1 protein kinase (1994), J. Biol. Chem., 269, 2361-2364.
[Celenza 1986] Celenza, J.L.; Carlson, M. A yeast gene that is essential for release from glucose repression encodes a protein kinase (1986), Science, 233, 1175-1180.
[Levin 1987] Levin, D.E.; Hammond, C.I.; Ralston, R.O.; Bishop, J.M. Two yeast genes that encode unusual protein kinases (1987), Proc. Natl. Acad. Sci. USA, 84, 6035-6039.
[Sanchez 1999] Sanchez, Y.; Bachant, J.; Wang, H.; Hu, F.; Liu, D.; Tetzlaff, M.; Elledge, S.J. Control of the DNA damage checkpoint by chk1 and rad53 protein kinases through distinct mechanisms (1999), Science, 286, 1166-1171.
[James 1995] James, C.M.; Indge, K.J.; Oliver, S.G. DNA sequence analysis of a 35 kb segment from Saccharomyces cerevisiae chromosome VII reveals 19 open reading frames including RAD54, ACE1/CUP2, PMR1, RCK1, AMS1 and CAL1/CDC43 (1995), Yeast, 11, 1413-1419.
[Dahlkvist 1994] Dahlkvist, A.; Sunnerhagen, P. Two novel deduced serine/threonine protein kinases from Saccharomyces cerevisiae (1994), Gene, 139, 27-33.
[Melcher 1996] Melcher, M.L.; Thorner, J. Identification and characterization of the CLK1 gene product, a novel CaM kinase-like protein kinase from the yeast Saccharomyces cerevisiae (1996), J. Biol. Chem., 271, 29958-29968.
[Hovland 1997] Hovland, P.G.; Tecklenberg, M.; Sclafani, R.A. Overexpression of the protein kinase Pak1 suppresses yeast DNA polymerase mutations (1997), Mol. Gen. Genet., 256, 45-53.
[Saiz 1996] Saiz, J.E.; Buitrago, M.J.; Garcia, R.; Revuelta, J.L.; Del Rey, F. The sequence of a 20.3 kb DNA fragment from the left arm of Saccharomyces cerevisiae chromosome IV contains the KIN28, MSS2, PHO2, POL3 and DUN1 genes, and six new open reading frames (1996), Yeast, 12, 1077-1084.
[Boskovic 1996] Boskovic, J.; Soler-Mira, A.; Garcia-Cantalejo, J.M.; Ballesta, J.P.; Jimenez, A.; Remacha, M. The sequence of a 16,691 bp segment of Saccharomyces cerevisiae chromosome IV identifies the DUN1, PMT1, PMT5, SRP14 and DPR1 genes, and five new open reading frames (1996), Yeast, 12, 1377-1384.
[Zhou 1993] Zhou, Z.; Elledge, S.J. DUN1 encodes a protein kinase that controls the DNA damage response in yeast (1993), Cell, 75, 1119-1127.
[Matsuura 1997] Matsuura, A.; Tsukada, M.; Wada, Y.; Ohsumi, Y. Apg1p, a novel protein kinase required for the autophagic process in Saccharomyces cerevisiae (1997), Gene, 192, 245-250.
[Coglievina 1997] Coglievina, M.; Klima, R.; Bertani, I.; Delneri, D.; Zaccaria, P.; Bruschi, C.V. Sequencing of a 40.5 kb fragment located on the left arm of chromosome VII from Saccharomyces cerevisiae (1997), Yeast, 13, 55-64.
[Boyer 1996] Boyer, J.; Michaux, G.; Fairhead, C.; Gaillon, L.; Dujon, B. Sequence and analysis of a 26.9 kb fragment from chromosome XV of the yeast Saccharomyces cerevisiae (1996), Yeast, 12, 1575-1586.
[Kambouris 1993] Kambouris, N.G.; Burke, D.J.; Creutz, C.E. Cloning and genetic analysis of the gene encoding a new protein kinase in Saccharomyces cerevisiae (1993), Yeast, 9, 141-150.
[Longtine 1998] Longtine, M.S.; Fares, H.; Pringle, J.R. Role of the yeast Gin4p protein kinase in septin assembly and the relationship between septin assembly and septin function (1998), J. Cell Biol., 143, 719-736.
[Iraqui 1998] Iraqui, I.; Vissers, S.; Cartiaux, M.; Urrestarazu, A. Characterisation of Saccharomyces cerevisiae ARO8 and ARO9 genes encoding aromatic aminotransferases I and II reveals a new aminotransferase subfamily (1998), Mol. Gen. Genet., 257, 238-248.
[Robinson 1992] Robinson, L.C.; Hubbard, E.J.; Graves, P.R.; DePaoli-Roach, A.A.; Roach, P.J.; Kung, C.; Haas, D.W.; Hagedorn, C.H.; Goebl, M.; Culbertson, M.R.; et al. Yeast casein kinase I homologues: an essential gene pair (1992), Proc. Natl. Acad. Sci. USA, 89, 28-32.
[Wang 1992] Wang, P.C.; Vancura, A.; Mitcheson, T.G.; Kuret, J. Two genes in Saccharomyces cerevisiae encode a membrane-bound form of casein kinase-1 (1992), Mol. Biol. Cell, 3, 275-286.
[Nasr 1996] Nasr, F.; Becam, A.M.; Herbert, C.J. The sequence of 36.8 kb from the left arm of chromosome XIV reveals 24 complete open reading frames: 18 correspond to new genes, one of which encodes a protein similar to the human myotonic dystrophy kinase (1996), Yeast, 12, 169-175.
[Bussey 1997] Bussey, H.; Storms, R.K.; Ahmed, A.; Albermann, K.; et al. The nucleotide sequence of Saccharomyces cerevisiae chromosome XVI (1997), Nature, 387, 103-105.
[DeMaggio 1992] DeMaggio, A.J.; Lindberg, R.A.; Hunter, T.; Hoekstra, M.F. The budding yeast HRR25 gene product is a casein kinase I isoform (1992), Proc. Natl. Acad. Sci. USA, 89, 7008-7012.
[Hoekstra 1991] Hoekstra, M.F.; Liskay, R.M.; Ou, A.C.; DeMaggio, A.J.; Burbee, D.G.; Heffron, F. HRR25, a putative protein kinase from budding yeast: association with repair of damaged DNA (1991), Science, 253, 1031-1034.
[Wang 1996] Wang, X.; Hoekstra, M.F.; DeMaggio, A.J.; Dhillon, N.; Vancura, A.; Kuret, J.; Johnston, G.C.; Singer, R.A. Prenylated isoforms of yeast casein kinase I, including the novel Yck3p, suppress the gcs1 blockage of cell proliferation from stationary phase (1996), Mol. Cell. Biol., 16, 5375-5385.
[Amatruda 1992] Amatruda, J.F.; Cooper, J.A. Purification, characterization, and immunofluorescence localization of Saccharomyces cerevisiae capping protein (1992), J. Cell Biol., 117, 1067-1076.
[Chen-Wu 1988] Chen-Wu, J.L.; Padmanabha, R.; Glover, C.V. Isolation, sequencing, and disruption of the CKA1 gene encoding the alpha subunit of yeast casein kinase II (1988), Mol. Cell. Biol., 8, 4981-4990.
[Padmanabha 1987] Padmanabha, R.; Glover, C.V. Casein kinase II of yeast contains two distinct alpha polypeptides and an unusually large beta subunit (1987), J. Biol. Chem., 262, 1829-1835.
[Padmanabha 1990] Padmanabha, R.; Chen-Wu, J.L.; Hanna, D.E.; Glover, C.V. Isolation, sequencing, and disruption of the yeast CKA2 gene: casein kinase II is essential for viability in Saccharomyces cerevisiae (1990), Mol. Cell. Biol., 10, 4089-4099.
[Valens 1997] Valens, M.; Bohn, C.; Daignan-Fornier, B.; Dang, V.D.; Bolotin-Fukuhara, M. The sequence of a 54.7 kb fragment of yeast chromosome XV reveals the presence of two tRNAs and 24 new open reading frames (1997), Yeast, 13, 379-390.
[Maurer 1995] Maurer, K.C.; Urbanus, J.H.; Planta, R.J. Sequence analysis of a 30 kb DNA segment from yeast chromosome XIV carrying a ribosomal protein gene cluster, the genes encoding a plasma membrane protein and a subunit of replication factor C, and a novel putative serine/threonine protein kinase gene (1995), Yeast, 11, 1303-1310.
[Percival-Smith 1986] Percival-Smith, A.; Segall, J. Characterization and mutational analysis of a cluster of three genes expressed preferentially during sporulation of Saccharomyces cerevisiae (1986), Mol. Cell. Biol., 6, 2443-2451.
[Clark 1994] Clark, M.W.; Keng, T.; Storms, R.K.; Zhong, W.; Fortin, N.; Zeng, B.; Delaney, S.; Ouellette, B.F.; Barton, A.B.; Kaback, D.B.; et al. Sequencing of chromosome I of Saccharomyces cerevisiae: analysis of the 42 kbp SPO7-CENI-CDC15 region (1994), Yeast, 10, 535-541.
[Schweitzer 1992] Schweitzer, B.; Philippsen, P. NPK1, a nonessential protein kinase gene in Saccharomyces cerevisiae with similarity to Aspergillus nidulans nimA (1992), Mol. Gen. Genet., 234, 164-167.
[Schweitzer 1991] Schweitzer, B.; Philippsen, P. CDC15, an essential cell cycle gene in Saccharomyces cerevisiae, encodes a protein kinase domain (1991), Yeast, 7, 265-273.
[Cvrckova 1995] Cvrckova, F.; De Virgilio, C.; Manser, E.; Pringle, J.R.; Nasmyth, K. Ste20-like protein kinases are required for normal localization of cell growth and for cytokinesis in budding yeast (1995), Genes Dev., 9, 1817-1830.
[Leberer 1992] Leberer, E.; Dignard, D.; Harcus, D.; Thomas, D.Y.; Whiteway, M. The protein kinase homologue Ste20p is required to link the yeast pheromone response G-protein beta gamma subunits to downstream signalling components (1992), EMBO J., 11, 4815-4824.
[Ramer 1993] Ramer, S.W.; Davis, R.W. A dominant truncation allele identifies a gene, STE20, that encodes a putative protein kinase necessary for mating in Saccharomyces cerevisiae (1993), Proc. Natl. Acad. Sci. USA, 90, 452-456.
[Martin 1997] Martin, H.; Mendoza, A.; Rodriguez-Pachon, J.M.; Molina, M.; Nombela, C. Characterization of SKM1, a Saccharomyces cerevisiae gene encoding a novel Ste20/PAK-like protein kinase (1997), Mol. Microbiol., 23, 431-444.
[Vandenbol 1995] Vandenbol, M.; Durand, P.; Portetelle, D.; Hilger, F. Sequence analysis of a 44 kb DNA fragment of yeast chromosome XV including the Tyl-H3 retrotransposon, the suf1(+) frameshift suppressor gene for tRNA-Gly, the yeast transfer RNA-Thr-1a and a delta element (1995), Yeast, 11, 1069-1075.
[Murakami 1995b] Murakami, Y.; Naitou, M.; Hagiwara, H.; Shibata, T.; Ozawa, M.; Sasanuma, S.; Sasanuma, M.; Tsuchiya, Y.; Soeda, E.; Yokoyama, K.; et al. Analysis of the nucleotide sequence of chromosome VI from Saccharomyces cerevisiae (1995), Nat. Genet., 10, 261-268.
[Vidan 1997] Vidan, S.; Mitchell, A.P. Stimulation of yeast meiotic gene expression by the glucose-repressible protein kinase Rim15p (1997), Mol. Cell. Biol., 17, 2688-2697.
[Du 2002] Du, L.L.; Novick, P. Pag1p, a novel protein associated with protein kinase Cbk1p, is required for cell morphogenesis and proliferation in Saccharomyces cerevisiae (2002), Mol. Biol. Cell, 13, 503-514.
[Vandenbol 1990] Vandenbol, M.; Jauniaux, J.C.; Grenson, M. The Saccharomyces cerevisiae NPR1 gene required for the activity of ammonia-sensitive amino acid permeases encodes a protein kinase homologue (1990), Mol. Gen. Genet., 222, 393-399.
[Biteau 1992] Biteau, N.; Fremaux, C.; Hebrard, S.; Menara, A.; Aigle, M.; Crouzet, M. The complete sequence of a 10.8kb fragment to the right of the chromosome III centromere of Saccharomyces cerevisiae (1992), Yeast, 8, 61-70.
[Skala 1991] Skala, J.; Purnelle, B.; Crouzet, M.; Aigle, M.; Goffeau, A. The open reading frame YCR101 located on chromosome III from Saccharomyces cerevisiae is a putative protein kinase (1991), Yeast, 7, 651-655.
[Kakinuma 1995] Kakinuma, Y.; Maruyama, T.; Nozaki, T.; Wada, Y.; Ohsumi, Y.; Igarashi, K. Cloning of the gene encoding a putative serine/threonine protein kinase which enhances spermine uptake in Saccharomyces cerevisiae (1995), Biochem. Biophys. Res. Commun., 216, 985-992.
[Kaouass 1997] Kaouass, M.; Audette, M.; Ramotar, D.; Verma, S.; De Montigny, D.; Gamache, I.; Torossian, K.; Poulin, R. The STK2 gene, which encodes a putative Ser/Thr protein kinase, is required for high-affinity spermidine transport in Saccharomyces cerevisiae (1997), Mol. Cell. Biol., 17, 2994-3004.
[Fleischmann 1996] Fleischmann, M.; Stagljar, I.; Aebi, M. Allele-specific suppression of a Saccharomyces cerevisiae prp20 mutation by overexpression of a nuclear serine/threonine protein kinase (1996), Mol. Gen. Genet., 250, 614-625.
[Huang 1996] Huang, M.E.; Manus, V.; Chuat, J.C.; Galibert, F. Analysis of a 62 kb DNA sequence of chromosome X reveals 36 open reading frames and a gene cluster with a counterpart on chromosome XI (1996), Yeast, 12, 869-875.
[Nozaki 1996] Nozaki, T.; Nishimura, K.; Michael, A.J.; Maruyama, T.; Kakinuma, Y.; Igarashi, K. A second gene encoding a putative serine/threonine protein kinase which enhances spermine uptake in Saccharomyces cerevisiae (1996), Biochem. Biophys. Res. Commun., 228, 452-458.
[Yang 1996] Yang, Z.; Bisson, L.F. The SKS1 protein kinase is a multicopy suppressor of the snf3 mutation of Saccharomyces cerevisiae (1996), Yeast, 12, 1407-1419.
[Arroyo 1997] Arroyo, J.; Garcia-Gonzalez, M.; Garcia-Saez, M.I.; Sanchez, M.; Nombela, C. DNA sequence analysis of a 23,002 bp DNA fragment of the right arm of Saccharomyces cerevisiae chromosome VII (1997), Yeast, 13, 357-363.
[Roberts 1994] Roberts, B.T.; Farr, K.A.; Hoyt, M.A. The Saccharomyces cerevisiae checkpoint gene BUB1 encodes a novel protein kinase (1994), Mol. Cell. Biol., 14, 8282-8291.
[Bahman 1988] Bahman, M.; Buck, V.; White, A.; Rosamond, J. Characterisation of the CDC7 gene product of Saccharomyces cerevisiae as a protein kinase needed for the initiation of mitotic DNA synthesis (1988), Biochim. Biophys. Acta, 951, 335-343.
[Buck 1991] Buck, V.; White, A.; Rosamond, J. CDC7 protein kinase activity is required for mitosis and meiosis in Saccharomyces cerevisiae (1991), Mol. Gen. Genet., 227, 452-457.
[Ham 1989] Ham, J.; Moore, D.; Rosamond, J.; Johnston, I.R. Transcriptional analysis of the CDC7 protein kinase gene of Saccharomyces cerevisiae (1989), Nucleic Acids Res., 17, 5781-5792.
[Patterson 1986] Patterson, M.; Sclafani, R.A.; Fangman, W.L.; Rosamond, J. Molecular characterization of cell cycle gene CDC7 from Saccharomyces cerevisiae (1986), Mol. Cell. Biol., 6, 1590-1598.
[Facchin 2002] Facchin, S.; Lopreiato, R.; Stocchetto, S.; Arrigoni, G.; Cesaro, L.; Marin, O.; Carignani, G.; Pinna, L.A. Structure-function analysis of yeast piD261/Bud32, an atypical protein kinase essential for normal cell life (2002), Biochem. J., 364, 457-463.
[Ni 2001] Ni, L.; Snyder, M. A genomic study of the bipolar bud site selection pattern in Saccharomyces cerevisiae (2001), Mol. Biol. Cell, 12, 2147-2170.
[Clemente 1997] Clemente, M.L.; Sartori, G.; Cardazzo, B.; Carignani, G. Analysis of an 11.6 kb region from the right arm of chromosome VII of Saccharomyces cerevisiae between the RAD2 and the MES1 genes reveals the presence of three new genes (1997), Yeast, 13, 287-290.
[Shamu 1996] Shamu, C.E.; Walter, P. Oligomerization and phosphorylation of the Ire1p kinase during intracellular signaling from the endoplasmic reticulum to the nucleus (1996), EMBO J., 15, 3028-3039.
[Mori 1993] Mori, K.; Ma, W.; Gething, M.J.; Sambrook, J. A transmembrane protein with a cdc2+/CDC28-related kinase activity is required for signaling from the ER to the nucleus (1993), Cell, 74, 743-756.
[Nikawa 1992] Nikawa, J.; Yamashita, S. IRE1 encodes a putative protein kinase containing a membrane-spanning domain and is required for inositol phototrophy in Saccharomyces cerevisiae (1992), Mol. Microbiol., 6, 1441-1446.
[Barton 1992] Barton, A.B.; Davies, C.J.; Hutchison, C.A.; Kaback, D.B. Cloning of chromosome I DNA from Saccharomyces cerevisiae: analysis of the FUN52 gene, whose product has homology to protein kinases (1992), Gene, 117, 137-140.
[Jones 1990] Jones, D.G.; Rosamond, J. Isolation of a novel protein kinase-encoding gene from yeast by oligodeoxyribonucleotide probing (1990), Gene, 90, 87-92.
[Nakashima 1975] Nakashima, M.; Takai, Y.; Yamamura, H.; Nishizuka, Y. Protamine kinase from yeast (1975), Biochim. Biophys. Acta, 397, 117-123.
[Coito 2004] Coito, C.; Diamond, D.L.; Neddermann, P.; Korth, M.J.; Katze, M.G. High-throughput screening of the yeast kinome: identification of human serine/threonine protein kinases that phosphorylate the hepatitis C virus NS5A protein (2004), J. Virol., 78, 3502-3513.
[Bazzi 2010] Bazzi, M.; Mantiero, D.; Trovesi, C.; Lucchini, G.; Longhese, M.P. Dephosphorylation of gamma H2A by Glc7/protein phosphatase 1 promotes recovery from inhibition of DNA replication (2010), Mol. Cell. Biol., 30, 131-145.
[Manandhar 2013] Manandhar, S.; Ricarte, F.; Cocca, S.; Gharakhanian, E. Saccharomyces cerevisiae Env7 is a novel serine/threonine kinase 16-related protein kinase and negatively regulates organelle fusion at the lysosomal vacuole (2013), Mol. Cell. Biol., 33, 526-542.
[Bedard 2016] Bedard, L.; Dronamraju, R.; Kerschner, J.; Hunter, G.; Axley, E.; Boyd, A.; Strahl, B.; Mosley, A. Quantitative analysis of dynamic protein interactions during transcription reveals a role for casein kinase II in Polymerase-associated Factor (PAF) complex phosphorylation and regulation of histone H2B monoubiquitylation (2016), J. Biol. Chem., 291, 13410-13420.
[Hsieh 2016a] Hsieh, L.; Su, W.; Han, G.; Carman, G. Phosphorylation of yeast Pah1 phosphatidate phosphatase by casein kinase II regulates its function in lipid metabolism (2016), J. Biol. Chem., 291, 9974-9990.
[Stalder 2016a] Stalder, D.; Novick, P. The casein kinases Yck1p and Yck2p act in the secretory pathway, in part, by regulating the Rab exchange factor Sec2p (2016), Mol. Biol. Cell, 27, 686-701.
[Glowczewski Bedard 2016] Glowczewski Bedard, L.; Dronamraju, R.; Kerschner, J.L.; Hunter, G.O.; DeVlieger Axley, E.; Boyd, A.K.; Strahl, B.D.; Mosley, A.L. Quantitative analysis of dynamic protein interactions during transcription reveals a role for casein kinase II in polymerase-associated factor (PAF) complex phosphorylation and regulation of histone H2B monoubiquitylation (2016), J. Biol. Chem., 291, 13410-13420 .
[Hsieh 2016b] Hsieh, L.; Su, W.; Han, G.; Carman, G. Phosphorylation of yeast Pah1 phosphatidate phosphatase by casein kinase II regulates its function in lipid metabolism (2016), J. Biol. Chem., 291, 9974-9990 .
[Stalder 2016b] Stalder, D.; Novick, P. The casein kinases Yck1p and Yck2p act in the secretory pathway, in part, by regulating the Rab exchange factor Sec2p (2016), Mol. Biol. Cell, 27, 686-701 .
[Hassaninasab 2019] Hassaninasab, A.; Hsieh, L.; Su, W.; Han, G.; Carman, G. Yck1 casein kinase I regulates the activity and phosphorylation of Pah1 phosphatidate phosphatase from Saccharomyces cerevisiae (2019), J. Biol. Chem., 294, 18256-18268 .